Curated chemical-gene interactions, Comparative Toxicogenomics Database
Organism: Homo sapiens

Interactions in context:
- the compound inhibits the reaction [C4A protein binds to C1S protein] (PMID 8435078)
- the compound inhibits the reaction [C4B protein binds to C1S protein] (PMID 8435078)

Compound: 2-aminothiophenol (MeSH C005464)
